Clinical and Molecular Implications of Osteopontin in Heart Failure
Clinical and Molecular Implications of Osteopontin in Heart Failure. Argen Mamazhakypov, et al. Curr Issues Mol Biol. 2022 Aug;44(8):3573-3597. PMC9406846, F3

Osteopontin signaling in cardiac fibroblasts. A number of factors induce osteopontin (OPN) expression in cardiac fibroblasts including angiotensin-II (Ang-II), syndecan-4 (Syn-4), and mechanical forces. In turn, osteopontin regulates several processes in cardiac fibroblasts via modulating certain signaling pathways. These processes include binding of osteopontin to high mobility group box 1 (HMGB1) to form focal adhesions in cardiac fibroblasts; TGFβR activation via its SVVYGLR motif and subsequent induction of collagen-1 and -3 (Col1/3) expression; enhancement of Col1/3 expression via integrin receptor-mediated signaling pathways; inhibition of cardiac fibroblast apoptosis via blocking the release of cytochrome C (Cyt C) from mitochondria; inhibition of the activity and expression of MMP-2/9 induced by interleukin-1β (IL-1β) signaling pathway; induction of tissue inhibitor of metalloproteinases 1 (TIMP-1) expression via integrin- and CD44-mediated signaling pathways. The overall effect of osteopontin signaling in cardiac fibroblasts results in myofibroblast differentiation, proliferation, migration, and survival, synthesis of extracellular matrix (ECM) proteins, and modulation of ECM via regulating expression of MMPs and TIMPs.

Candidate Homo sapiens genes, from OCR of the figure and alias matching: ATR, HMGB1
